EC 2.5.1.23: sym-norspermidine synthase

Reaction catalysed:
- S-adenosyl 3-(methylsulfanyl)propylamine + propane-1,3-diamine = norspermidine + S-methyl-5'-thioadenosine + H(+)
Comments:
- The enzyme has been originally characterized from the protist Euglena gracilis.
- The enzyme from the archaeon Sulfolobus solfataricus can transfer the propylamine moiety from S-adenosyl 3-(methylsulfanyl)propylamine to putrescine, sym-norspermidine and spermidine with lower efficiency. cf. EC 2.5.1.16 and EC 2.5.1.22.
Class: Transferases (EC 2.-.-.-) > Transferring alkyl or aryl groups, other than methyl groups (EC 2.5.-.-) > Transferring alkyl or aryl groups, other than methyl groups (EC 2.5.1.-)
Rhea reactions: S-adenosyl 3-(methylsulfanyl)propylamine + propane-1,3-diamine = norspermidine + S-methyl-5'-thioadenosine + H(+) (RHEA:23244)
Pathways recorded on its proteins:
- Amine and polyamine biosynthesis; spermidine biosynthesis; spermidine from putrescine (2)

Swiss-Prot proteins (3 in 3 organisms):
- Hyperthermus butylicus (strain DSM 5456 / JCM 9403 / PLM1-5): speE2 (A2BJU2)
- Pyrococcus furiosus (strain ATCC 43587 / DSM 3638 / JCM 8422 / Vc1): speE (Q8U4G1)
- Saccharolobus solfataricus (strain ATCC 35092 / DSM 1617 / JCM 11322 / P2) (Sulfolobus solfataricus): speE (Q9UXE4)
